Candidate Homo sapiens genes, from OCR of the figure and alias matching: AR, MTOR, CDK6, CDK4, CCR4, CXCR4, CCL17, CDH2

Caption: Signaling pathways involved in the progression of extramammary Paget’s disease. (A) The aberrant activation of HER2, molecules involved in the RAS–RAF–MEK–ERK signaling or PI3K–AKT–mTOR signaling promote the proliferation and survival of Paget cells. Likewise, the androgen–androgen receptor (AR) signaling can induce the proliferation and survival of Paget cells. Red, Food and Drug Administration-approved drugs for other cancers that target aspects of this pathway. (B) The interaction of Paget cells with lymphatic endothelial cells (LECs) through the CXCR4–stromal cell-derived factor-1 (SDF-1) signaling or with CD163+Arg1+ M2 macrophages through the receptor activator of nuclear factor kappa-B ligand (RANKL)–RANK signaling facilitates metastasis of Paget cells.
Paper: Metastatic Extramammary Paget’s Disease: Pathogenesis and Novel Therapeutic Approach. Keitaro Fukuda, et al. Front Oncol. 2018;8:38. PMC5820294, F1
Pathway figure: Signaling pathways involved in the progression of extramammary Paget’s disease
